Organism: Caenorhabditis elegans
Source: UbiBrowser, known E3 ligase substrates

Substrates (1):
- Deleted: PMID 22199232

E3 family: Other
E3 ubiquitin ligase: vhl-1 (von Hippel-Lindau tumor suppressor homolog)
